EC 3.2.1.18: exo-alpha-sialidase

Reaction catalysed:
- Hydrolysis of alpha-(2->3)-, alpha-(2->6)-, alpha-(2->8)- glycosidic linkages of terminal sialic acid residues in oligosaccharides, glycoproteins, glycolipids, colominic acid and synthetic substrates
Other names: alpha-neuraminidase; N-acylneuraminate glycohydrolase; neuraminidase; sialidase
Comments:
- The enzyme does not act on 4-O-acetylated sialic acids.
- An endo-alpha-sialidase activity is listed as EC 3.2.1.129.
- See also EC 4.2.2.15.
Class: Hydrolases (EC 3.-.-.-) > Glycosylases (EC 3.2.-.-) > Glycosidases, i.e. enzymes hydrolyzing O- and S-glycosyl compounds (EC 3.2.1.-)
Cofactors recorded on its proteins: Ca(2+) (147)

Swiss-Prot proteins (221 in 209 organisms):
- Aspergillus fumigatus (strain ATCC MYA-4609 / CBS 101355 / FGSC A1100 / Af293) (Neosartorya fumigata): AFUA_4G13800 (Q4WQS0)
- Bacteroides fragilis (strain YCH46): nanH (P31206)
- Bos taurus (Bovine): NEU1 (A6BMK7), NEU3 (O97859)
- Bovine parainfluenza 3 virus (BPIV-3): HN (P06167)
- Clostridium perfringens: nanH (P10481)
- Clostridium septicum: P29767
- Cricetulus griseus (Chinese hamster) (Cricetulus barabensis griseus): NEU2 (Q64393)
- Homo sapiens (Human): NEU1 (Q99519), NEU2 (Q9Y3R4), NEU3 (Q9UQ49), NEU4 (Q8WWR8)
- Human parainfluenza 1 virus (strain Washington/1957) (HPIV-1): HN (P16071)
- Human parainfluenza 2 virus (HPIV-2): HN (P25465)
- Human parainfluenza 2 virus (strain Toshiba) (HPIV-2): HN (P25466)
- Human parainfluenza 3 virus (strain Aus/124854/74) (HPIV-3): HN (P12561)
- Human parainfluenza 3 virus (strain Tex/12677/83) (HPIV-3): HN (P12564)
- Human parainfluenza 3 virus (strain Tex/545/80) (HPIV-3): HN (P12562)
- Human parainfluenza 3 virus (strain Tex/9305/82) (HPIV-3): HN (P12563)
- Human parainfluenza 3 virus (strain Wash/1511/73) (HPIV-3): HN (P12566)
- Human parainfluenza 3 virus (strain Wash/47885/57) (HPIV-3) (Human parainfluenza 3 virus (strain NIH 47885)): HN (P08492)
- Human parainfluenza 3 virus (strain Wash/641/79) (HPIV-3): HN (P12565)
- Human parainfluenza 4a virus (strain Toshiba) (HPIV-4a): HN (P21526)
- Influenza A virus (strain A/Aichi/2/1968 H3N2): NA (Q75VQ4)
- Influenza A virus (strain A/Ann Arbor/6/1960 H2N2): NA (Q6XUD6)
- Influenza A virus (strain A/Bangkok/1/1979 H3N2): NA (P06818)
- Influenza A virus (strain A/Beijing/39/1975 H3N2): NA (Q30NP8)
- Influenza A virus (strain A/Black duck/Australia/702/1978 H3N8): NA (P03481)
- Influenza A virus (strain A/Brazil/11/1978 H1N1): NA (A4GBY0)
- Influenza A virus (strain A/Brevig Mission/1/1918 H1N1) (Influenza A virus (strain A/South Carolina/1/1918 H1N1)): NA (Q9IGQ6)
- Influenza A virus (strain A/Budgerigar/Hokkaido/1/1977 H4N6): NA (Q6XV28)
- Influenza A virus (strain A/Camel/Mongolia/1982 H1N1): NA (P26143)
- Influenza A virus (strain A/Chicken/Hong Kong/220/1997 H5N1 genotype Gs/Gd): NA (Q9WAA1)
- Influenza A virus (strain A/Chicken/Hong Kong/31.2/2002 H5N1 genotype X1): NA (Q6DPK1)
- Influenza A virus (strain A/Chicken/Hong Kong/37.4/2002 H5N1 genotype X2): NA (Q6DPK0)
- Influenza A virus (strain A/Chicken/Hong Kong/715.5/2001 H5N1 genotype E): NA (Q809U7)
- Influenza A virus (strain A/Chicken/Hong Kong/96.1/2002 H5N1 genotype Y): NA (Q6J8D5)
- Influenza A virus (strain A/Chicken/Hong Kong/FY150/2001 H5N1 genotype D): NA (Q809V2)
- Influenza A virus (strain A/Chicken/Hong Kong/YU22/2002 H5N1 genotype Z): NA (Q6DPJ8)
- Influenza A virus (strain A/Chicken/Hong Kong/YU562/2001 H5N1 genotype B): NA (Q809V4)
- Influenza A virus (strain A/Chicken/Pennsylvania/1/1983 H5N2): NA (Q0A2I4)
- Influenza A virus (strain A/Chicken/Pennsylvania/1370/1983 H5N2): NA (P09573)
- Influenza A virus (strain A/Chicken/Pennsylvania/8125/1983 H5N2): NA (P09574)
- Influenza A virus (strain A/Chicken/Scotland/1959 H5N1): NA (Q710U6)
- Influenza A virus (strain A/Chicken/Shantou/4231/2003 H5N1 genotype V): NA (Q6DPH9)
- Influenza A virus (strain A/Chicken/Victoria/1/1985 H7N7): NA (Q0A2R1)
- Influenza A virus (strain A/Chicken/Weybridge H7N7) (Influenza A virus (strain A/FPV/Weybridge H7N7)): NA (P18881)
- Influenza A virus (strain A/Chile/1/1983 H1N1): NA (P11485)
- Influenza A virus (strain A/China:Nanchang/11/1996 H1N1): NA (Q07FI2)
- Influenza A virus (strain A/Duck/Alberta/28/1976 H4N6): NA (P03479)
- Influenza A virus (strain A/Duck/Burjatia/652/1988 H3N8): NA (Q07570)
- Influenza A virus (strain A/Duck/Chabarovsk/1610/1972 H3N8): NA (Q07571)
- Influenza A virus (strain A/Duck/Czechoslovakia/1956 H4N6): NA (A3KF10)
- Influenza A virus (strain A/Duck/England/1/1956 H11N6): NA (Q6XV27)
- Influenza A virus (strain A/Duck/Germany/1949 H10N7): NA (P03480)
- Influenza A virus (strain A/Duck/Hokkaido/8/1980 H3N8): NA (Q07572)
- Influenza A virus (strain A/Duck/Hong Kong/2986.1/2000 H5N1 genotype C): NA (Q8QPK2)
- Influenza A virus (strain A/Duck/Memphis/928/1974 H3N8): NA (Q07573)
- Influenza A virus (strain A/Duck/New Zealand/31/1976 H4N6): NA (Q6XV26)
- Influenza A virus (strain A/Duck/Ukraine/1/1963 H3N8): NA (Q07599)
- Influenza A virus (strain A/England/878/1969 H3N2): NA (Q6XTN2)
- Influenza A virus (strain A/Equine/Alaska/1/1991 H3N8): NA (Q07575)
- Influenza A virus (strain A/Equine/Algiers/1972 H3N8): NA (Q07576)
- Influenza A virus (strain A/Equine/Cor/16/1974 H7N7): NA (P08327)
- Influenza A virus (strain A/Equine/Jillin/1/1989 H3N8): NA (Q07578)
- Influenza A virus (strain A/Equine/Kentucky/1/1981): NA (P08326)
- Influenza A virus (strain A/Equine/Miami/1/1963 H3N8): NA (Q07579)
- Influenza A virus (strain A/Equine/New Market/1979 H3N8): NA (Q07580)
- Influenza A virus (strain A/Equine/Prague/1/1956 H7N7): NA (P88838)
- Influenza A virus (strain A/Equine/Santiago/1/1985 H3N8): NA (Q6TXB9)
- Influenza A virus (strain A/Equine/Sao Paulo/6/1969 H3N8): NA (Q07581)
- Influenza A virus (strain A/Equine/Tennessee/5/1986 H3N8): NA (Q07582)
- Influenza A virus (strain A/Fort Monmouth/1/1947 H1N1): NA (Q8JSD9)
- Influenza A virus (strain A/Fowl plague virus/Rostock/8/1934 H7N1): NA (Q64968)
- Influenza A virus (strain A/Goose/Guangdong/1/1996 H5N1 genotype Gs/Gd): NA (Q9Q0U7)
- Influenza A virus (strain A/Goose/Guangxi/345/2005 H5N1 genotype G): NA (Q2LFV4)
- Influenza A virus (strain A/Grey teal/Australia/2/1979 H4N4): NA (Q6XV43)
- Influenza A virus (strain A/Guinea fowl/Hong Kong/38/2002 H5N1 genotype X0): NA (Q6DPK2)
- Influenza A virus (strain A/Guinea fowl/New York/4-3587/1984 H3N8): NA (Q07574)
- Influenza A virus (strain A/Gull/Astrakhan/227/1984 H13N6): NA (Q6XV24)
- Influenza A virus (strain A/Gull/Maryland/704/1977 H13N6): NA (Q6XV23)
- Influenza A virus (strain A/Gull/Minnesota/945/1980 H13N6): NA (Q20NV8)
- Influenza A virus (strain A/Henry/1936 H1N1): NA (A4GCI9)
- Influenza A virus (strain A/Herring gull/DE/677/1988 H2N8): NA (Q07577)
- Influenza A virus (strain A/Hickox/1940 H1N1): NA (Q0HD57)
- Influenza A virus (strain A/Hong Kong/1/1968 H3N2): NA (Q91MA2)
- Influenza A virus (strain A/Hong Kong/156/1997 H5N1 genotype Gs/Gd): NA (Q9W7Y7)
- Influenza A virus (strain A/Hong Kong/212/2003 H5N1 genotype Z+): NA (Q6J8E4)
- Influenza A virus (strain A/Hong Kong/5/1983 H3N2): NA (Q38SQ5)
- Influenza A virus (strain A/India/6263/1980 H1N1): NA (A4GCK0)
- Influenza A virus (strain A/Japan/305/1957 H2N2): NA (Q1K9Q1)
- Influenza A virus (strain A/Kiev/59/1979 H1N1): NA (P31348)
- Influenza A virus (strain A/Kitakyushu/159/1993 H3N2): NA (O91744)
- Influenza A virus (strain A/Korea/426/1968 H2N2): NA (Q6XUA7)
- Influenza A virus (strain A/Leningrad/1/1954 H1N1): NA (P31349)
- Influenza A virus (strain A/Leningrad/134/17/1957 H2N2): NA (Q67214)
- Influenza A virus (strain A/Leningrad/134/1957 H2N2): NA (Q67212)
- Influenza A virus (strain A/Malaysia:Malaya/302/1954 H1N1): NA (A4K146)
- Influenza A virus (strain A/Mallard/Edmonton/220/1990 H3N8): NA (Q07583)
- Influenza A virus (strain A/Memphis/1/1971 H3N2): NA (P03471)
- Influenza A virus (strain A/Memphis/101/1972 H3N2): NA (Q2ICQ7)
- Influenza A virus (strain A/Memphis/102/1972 H3N2): NA (P03475)
- Influenza A virus (strain A/Memphis/110/1976 H3N2): NA (Q2RFA3)
- Influenza A virus (strain A/Memphis/18/1978 H3N2): NA (Q2VND0)
- Influenza A virus (strain A/Memphis/2/1978 H3N2): NA (Q2VNF0)
- Influenza A virus (strain A/Memphis/4/1980 H3N2): NA (Q2RCH3)
- Influenza A virus (strain A/New Jersey/8/1976 H1N1): NA (Q76WJ1)
- Influenza A virus (strain A/New Zealand:South Canterbury/35/2000 H1N1): NA (Q289M4)
- Influenza A virus (strain A/Niigata/137/1996 H3N2): NA (O91745)
- Influenza A virus (strain A/Northern Territory/60/1968 H3N2) (Influenza A virus (strain NT60)) (Influenza A virus (strain A/NT/60/1968 H3N2)): NA (P03473)
- Influenza A virus (strain A/Parrot/Ulster/1973 H7N1): NA (P06819)
- Influenza A virus (strain A/Port Chalmers/1/1973 H3N2): NA (Q1PUD6)
- Influenza A virus (strain A/Puerto Rico/8/1934 H1N1): NA (P03468)
- Influenza A virus (strain A/Qu/7/1970 H3N2): NA (Q6XTM7)
- Influenza A virus (strain A/Quail/Italy/1117/1965 H10N8): NA (Q07584)
- Influenza A virus (strain A/RI/5-/1957 H2N2): NA (P03484)
- Influenza A virus (strain A/Ruddy Turnstone/New Jersey/60/1985 H4N9): NA (P31510)
- Influenza A virus (strain A/Russia:St.Petersburg/8/2006 H1N1): NA (B4URD9)
- Influenza A virus (strain A/Seal/Massachusetts/1/1980 H7N7): NA (Q2VC95)
- Influenza A virus (strain A/Shearwater/Australia/1972 H6N5): NA (P03478)
- Influenza A virus (strain A/Silky Chicken/Hong Kong/SF189/2001 H5N1 genotype A): NA (Q809V0)
- Influenza A virus (strain A/Silky Chicken/Hong Kong/YU100/2002 H5N1 genotype X3): NA (Q6DPJ9)
- Influenza A virus (strain A/Singapore/1/1957 H2N2): NA (Q6XUE4)
- Influenza A virus (strain A/Swine/Colorado/1/1977 H3N2): NA (Q9EA42)
- Influenza A virus (strain A/Swine/Hong Kong/127/1982 H3N2): NA (Q67344)
- Influenza A virus (strain A/Swine/Hong Kong/3/1976 H3N2): NA (Q09104)
- Influenza A virus (strain A/Swine/Hong Kong/4/1976 H3N2): NA (Q09105)
- Influenza A virus (strain A/Swine/Kanagawa/2/1978 H1N2): NA (Q09106)
- Influenza A virus (strain A/Swine/New Jersey/11/1976 H1N1): NA (Q9IGQ0)
- Influenza A virus (strain A/Swine/Wisconsin/1/1961 H1N1): NA (B3EUQ9)
- Influenza A virus (strain A/Swine/Wisconsin/1/1967 H1N1): NA (A8C8W6)
- Influenza A virus (strain A/Teal/China/2978.1/2002 H5N1 genotype W): NA (Q6DPI6)
- Influenza A virus (strain A/Tern/Australia/G70C/1975 H11N9): NA (P03472)
- Influenza A virus (strain A/Tern/South Africa/1961 H5N3): NA (Q6XV52)
- Influenza A virus (strain A/Texas/1/1977 H3N2): NA (Q75VQ0)
- Influenza A virus (strain A/Tokyo/3/1967 H2N2): NA (P06820)
- Influenza A virus (strain A/Turkey/Canada/1963 H6N8): NA (Q595Z2)
- Influenza A virus (strain A/Turkey/Ireland/1378/1983 H5N8): NA (Q0A2G2)
- Influenza A virus (strain A/Turkey/Minnesota/501/1978 H6N8): NA (Q07585)
- Influenza A virus (strain A/Turkey/Minnesota/833/1980 H4N2): NA (Q20NP0)
- Influenza A virus (strain A/Turkey/Ontario/6118/1968 H8N4): NA (P03477)
- Influenza A virus (strain A/Turkey/Oregon/1971 H7N3): NA (P03476)
- Influenza A virus (strain A/Turkey/Wisconsin/1/1966 H9N2): NA (Q0A456)
- Influenza A virus (strain A/USA:Albany/12/1951 H1N1): NA (A4U7A9)
- Influenza A virus (strain A/USA:Huston/AA/1945 H1N1): NA (A4U6V5)
- Influenza A virus (strain A/USA:Iowa/1943 H1N1): NA (A4GCL1)
- Influenza A virus (strain A/USA:Memphis/10/1996 H1N1): NA (A3DRP3)
- Influenza A virus (strain A/USA:Phila/1935 H1N1): NA (A4GCM2)
- Influenza A virus (strain A/USA:Texas/UR06-0195/2007 H1N1): NA (A8C8J7)
- Influenza A virus (strain A/USSR/90/1977 H1N1): NA (P03469)
- Influenza A virus (strain A/Udorn/1972 H3N2): NA (P0DOF9)
- Influenza A virus (strain A/Udorn/307/1972 H3N2): NA (P0DOF6)
- Influenza A virus (strain A/Victoria/3/1975 H3N2): NA (P03482)
- Influenza A virus (strain A/Vietnam/1203/2004 H5N1): NA (Q6DPL2)
- Influenza A virus (strain A/Whale/Maine/1/1984 H13N9): NA (P05803)
- Influenza A virus (strain A/Wilson-Smith/1933 H1N1) (Influenza A virus (strain A/WS/1933 H1N1)): NA (P03470)
- Influenza B virus (strain B/Beijing/1/1987): NA (P27907)
- Influenza B virus (strain B/Hong Kong/8/1973): NA (P16191)
- Influenza B virus (strain B/Lee/1940): NA (P03474)
- Influenza B virus (strain B/Leningrad/179/1986): NA (P67923)
- Influenza B virus (strain B/Maryland/1959): NA (P16195)
- Influenza B virus (strain B/Memphis/3/1989): NA (P16199)
- Influenza B virus (strain B/Memphis/6/1986): NA (P67907)
- Influenza B virus (strain B/Oregon/5/1980): NA (P16201)
- Influenza B virus (strain B/Singapore/222/1979): NA (P16203)
- Influenza B virus (strain B/USSR/100/1983): NA (P16205)
- Influenza B virus (strain B/Victoria/3/1985): NA (P16207)
- Influenza B virus (strain B/Yamagata/16/1988): NA (Q90021)
- Micromonospora viridifaciens: nedA (Q02834)
- Mumps orthorubulavirus (MuV): HN (Q9WAF5)
- Mumps virus (strain RW) (MuV): HN (P10866)
- Mumps virus (strain SBL-1) (MuV): HN (P19762)
- Mumps virus genotype A (strain Jeryl-Lynn) (MuV): HN (Q8QV65)
- Mumps virus genotype B (strain Miyahara vaccine) (MuV): HN (P11235)
- Mumps virus genotype N (strain L-Zagreb vaccine) (MuV): HN (Q5SC51)
- Mus musculus (Mouse): Neu1 (O35657), Neu2 (Q9JMH3), Neu3 (Q9JMH7), Neu4 (Q8BZL1)
- Newcastle disease virus (strain B1-Hitchner/47) (NDV): HN (P12559)
- Newcastle disease virus (strain Beaudette C/45) (NDV): HN (P32884)
- Newcastle disease virus (strain Chi/85) (NDV): HN (P35740)
- Newcastle disease virus (strain Chicken/Australia-Victoria/32) (NDV): HN (P12554)
- Newcastle disease virus (strain Chicken/Northern Ireland/Ulster/67) (NDV): HN (P12558)
- Newcastle disease virus (strain Chicken/United States(TX)/GB/48) (NDV) (Newcastle disease virus (strain Texas g.b./48)): HN (P12553)
- Newcastle disease virus (strain Chicken/United States/B1/48) (NDV): HN (Q91UL0)
- Newcastle disease virus (strain Chicken/United States/LaSota/46) (NDV): HN (P35743)
- Newcastle disease virus (strain D26/76) (NDV): HN (P12555)
- Newcastle disease virus (strain Her/33) (NDV): HN (P35741)
- Newcastle disease virus (strain Iba/85) (NDV): HN (P35742)
- Newcastle disease virus (strain Italien/45) (NDV): HN (P12556)
- Newcastle disease virus (strain Kansas) (NDV): HN (Q9Q2W5)
- Newcastle disease virus (strain Miyadera/51) (NDV): HN (P12557)
- Newcastle disease virus (strain Queensland/66) (NDV): HN (P13850)
- Paraclostridium sordellii (Clostridium sordellii): P15698
- Parainfluenza virus 5 (isolate Canine/CPI+) (PIV5) (Simian virus 5): HN (P28884)
- Parainfluenza virus 5 (isolate Canine/CPI-) (PIV5) (Simian virus 5): HN (P28883)
- Parainfluenza virus 5 (isolate Human/LN) (PIV5) (Simian virus 5): HN (P28885)
- Parainfluenza virus 5 (strain W3) (PIV5) (Simian virus 5): HN (P04850)
- Pongo abelii (Sumatran orangutan) (Pongo pygmaeus abelii): NEU1 (Q5RAF4)
- Rattus norvegicus (Rat): Neu1 (Q99PW3), Neu2 (Q64627), Neu3 (Q99PW5)
- Salmonella typhimurium (strain LT2 / SGSC1412 / ATCC 700720): nanH (P29768)
- Sendai virus (strain Fushimi) (SeV): HN (P19758)
- Sendai virus (strain Hamamatsu) (SeV): HN (Q783Y1)
- Sendai virus (strain Harris) (SeV): HN (P03425)
- Sendai virus (strain Ohita) (SeV): HN (Q88261)
- Sendai virus (strain Z) (SeV) (Sendai virus (strain HVJ)): HN (P04853)
- Simian virus 41 (SV41): HN (P25180)
- Streptococcus pneumoniae: nanA (P62575)
- Streptococcus pneumoniae (strain ATCC BAA-255 / R6): nanA (P62576)
- Streptococcus pneumoniae serotype 4 (strain ATCC BAA-334 / TIGR4): nanB (Q54727)
- Sus scrofa (Pig): NEU1 (A5PF10)
- Trichophyton mentagrophytes (strain ATCC MYA-4681 / CBS 112371) (Arthroderma benhamiae): ARB_03431 (D4B4P1)
- Trypanosoma cruzi: SA85-1.1 (P18269), SA85-1.2 (P18270), SA85-1.3 (P18271), TCNA (P23253)
- Vibrio cholerae serotype O1 (strain ATCC 39315 / El Tor Inaba N16961): nanH (P0C6E9)
- Vibrio cholerae serotype O1 (strain ATCC 39541 / Classical Ogawa 395 / O395): nanH (A5F7A4)
